Regulator: VGLL2 (vestigial like family member 2)
Species: Homo sapiens
Database: CollecTRI2
Regulator class: transcription cofactor
Content: signed links from curated resources and from text mining of abstracts (ExTRI2); counts in brackets are statements of an increase or a decrease

Activated targets (1):
- MCAT (malonyl-CoA-acyl carrier protein transacylase): ExTRI2; PMID 14762206

Repressed targets (3):
- PURB (purine rich element binding protein B): ExTRI2; PMID 28769032
- SOX6 (SRY-box transcription factor 6): ExTRI2; PMID 28769032
- MYH7 (myosin heavy chain 7): ExTRI2 (1 up, 1 down); PMID 30724341, 28769032

Targets with no sign in the literature, given a positive sign by the database's default rules (1):
- ARF6 (ARF GTPase 6): ExTRI2; PMID 36656711
